Pathway figure: Known pathways through which mTOR acts on AMD
Paper: Role and regulation of kinases in age-related macular degeneration. Jiansheng Fang, et al. J Transl Med. 2026;24(NA). PMC12903621, F2
Candidate Homo sapiens genes, from OCR of the figure and alias matching: MIR626, MTOR, ULK1

Caption: The known pathways through which mTOR acts on AMD. mTOR: the mammalian target of rapamycin; AMPK: 5′-adenosine monophosphate-activated protein kinase; PI3K: phosphoinositide 3-kinase; PIP3: 3-phosphoinositide; Akt: protein kinase B; p70S6K: protein S6 kinase; ULK1: unc-51 like autophagy activating kinase 1; miR-626: microRNA-626
